Relations of Homo sapiens BAG5 in Comparative Toxicogenomics Database, through Pathway Commons
This database curates links between chemicals and genes. Its gene-to-gene pairs are inferred by rule, often only because both genes are linked to the same chemical, so the cited papers may not show a direct effect.

BAG5 has its expression controlled by ESR2 [PMID 20884965]; INS [PMID 28628672]; NOG [PMID 27188386].
BAG5 has its state changed by OGA.
BAG5 is affected by 17beta-estradiol [PMID 20660070]; 3-isobutyl-1-methyl-7H-xanthine [PMID 28628672]; 4,4'-sulfonyldiphenol [PMID 28628672]; CH-223191 [PMID 28655636]; Lactic Acid [PMID 30851411]; Resveratrol [PMID 23557933]; Vitamin E [PMID 19244175]; Zinc deficiency [PMID 18356318]; aflatoxin B1 [PMID 30157460]; aristolochic acid A [PMID 33212167]; benzo[a]pyrene diol epoxide I [PMID 20018196]; beta-carotene [PMID 17034753]; cisplatin [PMID 21791302]; coumestrol [PMID 19167446]; dexamethasone [PMID 28628672]; disodium selenite [PMID 18175754]; dorsomorphin [PMID 27188386]; emodin [PMID 16045814]; enzyme inhibitor [PMID 23301498]; formaldehyde [PMID 20655997]; genistein [PMID 20884965]; hydrogen peroxide [PMID 18951874]; hydroquinone O-beta-D-glucopyranoside [PMID 17103032]; indometacin [PMID 28628672]; kojic acid [PMID 16595896].
BAG5 is affected by methylmercury chloride [PMID 28001369]; p-chloromercuribenzoic acid [PMID 26272509, 27188386]; panobinostat [PMID 21791302]; phenylmercury acetate [PMID 26272509, 27188386]; piroxicam [PMID 21858171]; progesterone [PMID 20660070]; testosterone enanthate [PMID 17440010]; theophylline [PMID 18951874]; valproic acid [PMID 29154799].
BAG5 is in a complex with PARK7.